Organism: Mus musculus

Ligands in cell-cell communication lists:
- [this receptor] (Cell adhesion molecule 3): listed by Baccin 2020, CellChatDB v2, ConnectomeDB2025, NicheNet v1; CADM signalling; cell-cell contact; KEGG: mmu04514; membrane ligand; curators' verdict: correct; PMID 15741237, 30131958, 17823505
- Cadm1 (Cell adhesion molecule 1): listed by Baccin 2020, ConnectomeDB2025, NicheNet v1; predicted; membrane ligand; curators' verdict: correct; PMID 15741237, 30131958, 17823505
- Nectin1 (Nectin-1): listed by CellChatDB v2, ConnectomeDB2025, NicheNet v1; NECTIN signalling; cell-cell contact; inferred from the human pair; predicted; PMID 23027581, 15741237
- Nectin3 (Nectin-3): listed by Baccin 2020, ConnectomeDB2025; most lists have ligand and receptor the other way round; membrane ligand; curators' verdict: correct; PMID 15741237, 17823505
- Cadm2 (Cell adhesion molecule 2): listed by ConnectomeDB2025; inferred from the human pair; PMID 30131958
- Cadm4 (Cell adhesion molecule 4): listed by ConnectomeDB2025; inferred from the human pair; PMID 30131958

Receptor: Cadm3
Protein name: Cell adhesion molecule 3